Pibrozelesin hydrobromide (USAN)
KEGG drug D05472

Properties:
- Formula: C32H36BrN5O8. HBr
- Exact mass: 777.1009
- Mol weight: 779.47

Efficacy:
- Antineoplastic

Cross-references:
- CAS: 148778-32-9
- PubChem: 47207141
- LigandBox: D05472
